Organisms with evidence: Arabidopsis thaliana
Source: PlantCyc 17.0

Reactions in order:
1. acetyl-CoA + 3-methyl-2-oxobutanoate + H2O => (2S)-2-isopropylmalate + coenzyme A + H+ (EC 2.3.3.13)
   enzyme: 2-isopropylmalate synthase [Arabidopsis thaliana], gene not recorded; evidence: PMID 12432038, 17189332. Note: 2-isopropylmalate synthase is the first committed enzyme in leucine biosynthesis. It is the branch point of leucine biosynthesis and the other two branched chain amino acid biosynthesis. The enzyme is feedback inhibited by the end product leucine. The Arabidopsis genome contains four highly homologous genes coding for 2-isopropylmalate synthase. Two of them, IMS2 (AT5G23020) and IMS3 (AT5G23010) have been shown to functionally complement an E. coli mutant strain of 2-isopropylmalate synthase. IMS1 (AT1G74040), IMS2 and IMS3 have overlapping yet distinct expression patterns. IMS1 is expressed at low levels in roots, leaves, stems and flowers. IMS2 is expressed at high levels in roots, leaves and stems, but low levels in flowers. IMS3 is also expressed at high levels in roots, leaves and stems but is absent in flowers. The enzymes have not been purified or biochemically characterized. The cDNA encoding for 2-isopropylmalate synthase (IPMS2) was identified in Arabidopsis thaliana. The molecular function of catalyzing the aldol-type condensation of acetyl-coenzyme A (CoA) and 2-oxoisovalerate yielding isopropylmalate was confirmed by recombinant expression and characterization of the protein in E. coli. In addition IMPS2 was shown to rescue a 2-isoprpylmalate synthase deficient E. coli mutant. Amino acid profiling in a T-DNA knockout insertion mutant of IPMS1 showed no changes in soluble amino acid contents. The analysis of the knockout mutant demonstrated that leucine biosynthesis was not significantly affected indicating that the two known 2-isopropylmalate synthases (IPMS1 and IPMS2) efficiently compensate for each other. Although very similar in function to the second 2-isopropylmalate synthase present in Arabidopsis, i.e. IPMS1 (At1g18500), IPMS2 differs from that enzyme with regard to Km values for acetyl-CoA and the quarternary structure of the functional protein (tetramer vs dimer). IPMS2 was also shown to catalyze the condensation of acetyl-CoA and 4-methylthio-2-oxobutyrate (methylthioalkylmalate synthase or MAM activity), a reaction involved in the side chain elongation of glucosinolates, however the low conversion rate was discussed as being irrelevant for in vivo processes.
   enzyme: 2-isopropylmalate synthase [Arabidopsis thaliana], gene not recorded; evidence: PMID 17189332. Note: The cDNA encoding for 2-isopropylmalate synthase (IPMS1) was identified in Arabidopsis thaliana. The molecular function of catalyzing the aldol-type condensation of acetyl-coenzyme A (CoA) and 2-oxoisovalerate yielding isopropylmalate was confirmed by recombinant expression and characterization of the protein in E. coli. Amino acid profiling in a T-DNA knockout insertion mutant of IPMS1 showed an increase in valine content. However, leucine biosynthesis was not significantly affected indicating that the two known 2-isopropylmalate synthases (IPMS1 and IPMS2) in Arabidopsis efficiently compensate for each other. Although very similar in function to the second 2-isopropylmalate synthase present in Arabidopsis, i.e. IPMS2 (At1g74040), IPMS1 differs from that enzyme with regard to Km values for acetyl-CoA and the quarternary structure of the functional protein (dimer vs tetramer). IPMS1 was also shown to catalyze the condensation of acetyl-CoA and 4-methylthio-2-oxobutyrate (methylthioalkylmalate synthase or MAM activity), a reaction involved in the side chain elongation of glucosinolates, however the low conversion rate was discussed as being irrelevant for in vivo processes.
2. (2S)-2-isopropylmalate <=> 2-isopropylmaleate + H2O (EC 4.2.1.33)
   enzyme: isopropylmalate isomerase [Arabidopsis thaliana], encoded by AT4G13430
3. 2-isopropylmaleate + H2O <=> (2R,3S)-3-isopropylmalate (EC 4.2.1.33)
   enzyme: isopropylmalate isomerase [Arabidopsis thaliana], encoded by AT4G13430
4. (2R,3S)-3-isopropylmalate + NAD+ => (2S)-2-isopropyl-3-oxosuccinate + NADH + H+ (EC 1.1.1.85)
   enzyme: 3-isopropylmalate dehydrogenase [Arabidopsis thaliana], encoded by AtIMD3 (AT1G31180), AtIMD2 (AT1G80560), AtIMD1 (AT5G14200); evidence: PMID 15849421. Note: The Arabidopsis genome has three isopropylmalate dehydrogenase genes. All three were shown to functionally complement a yeast leu2 mutant, suggesting they are functional isopropylmalate dehydrogenase genes. All three protein sequences have a plastid target signal. The three genes have overlapping yet distinct expression patterns. AtIMD1 (AT5G14200) is highly expressed in roots and cauline leaves, AtIMD2 (At1G80560) is modestly expressed in roots, cauline leaves and flowers, whereas AtIMD3 (At1G31180) is highly expressed in flowers.
5. H+ + (2S)-2-isopropyl-3-oxosuccinate => 4-methyl-2-oxopentanoate + CO2 (spontaneous)
6. L-glutamate + 4-methyl-2-oxopentanoate <=> L-leucine + 2-oxoglutarate (EC 2.6.1.6, 2.6.1.42)
   enzyme: branched-chain-amino-acid transaminase [Arabidopsis thaliana], encoded by Atbact-5 (AT5G65780); located in chloroplast; evidence: PMID 12068099. Note: Atbcat-2 (AT1G10070), Atbcat-3 (AT3G49680) and Atbcat-5 (AT5G65780) each encodes a chloroplast branched-chain amino acid aminotransferase. They can complement the yeast leu/iso-leu/val auxotrophy mutant. The location of the enzymes in chloroplast suggested their roles in branched-chain amino acid biosynthesis.
   enzyme: branched-chain amino acid aminotransferase [Arabidopsis thaliana], encoded by Atbcat-2 (AT1G10070); located in chloroplast; evidence: PMID 12068099. Note: Atbcat-2 (AT1G10070), Atbcat-3 (AT3G49680) and Atbcat-5 (AT5G65780) each encodes a chloroplast branched-chain amino acid aminotransferase. They can complement the yeast leu/iso-leu/val auxotrophy mutant. The location of the enzymes in chloroplast suggested their roles in branched-chain amino acid biosynthesis.
   enzyme: L-leucine:2-oxoglutarate aminotransferase [Arabidopsis thaliana], encoded by TAA1 (AT1G70560); evidence: PMID 18394996, 18394997. Note: The TAA1 protein is involved in the formation of indole-3-pyruvate, a precursor to indole-3-acetate (IAA), a biologically important auxin that acts as a phytohormone in many plant species [PMID 18394996, 18394997, 15749753]. In vitro assays reveal that this pyridoxal 5'-phosphate (PLP)-dependent aminotransferase can act on a number of different L-amino acids, including L-phenylalaine, L-tyrosine, L-leucine, L-alanine, L-methionine, and L-glutamine using either pyruvate or 2-oxoglutarate as a cosubstrate. However, enzymatic assays, in silico docking experiments, and mutant phenotypic analyses all suggest that L-tryptophan is the in vivo substrate for this enzyme [PMID 18394996, 18394997]. TAA1 has a Km of 0.29 mM and a Vmax of 12.9 μM/min when tested with L-tryptophan and pyruvate. It is unclear whether pyruvate or 2-oxoglutarate is the more biologically relevant cosubstrate for this enzyme. The gene encoding this protein was identified in screens for shade avoidance mutants and mutants with a weak ethylene insensitivity suggesting that the auxin synthesized through a TAA1-mediated pathway is particularly important for the responses to specific environmental and hormonal stimuli. In addition, normal developmental processes, such as embryogenesis, that require proper auxin levels, are disrupted when TAA1 and one or more of its closely related family members (i.e. TAR1 and TAR2) are knocked-out in Arabidopsis plants. This enzyme activity appears to be widely distributed in the plant kingdom, based on the ability of enzymatic extracts from 30 different species distributed among 16 families, to catalyze the formation of IPA in a transaminase reaction. Three species of algae also have this activity.
   enzyme: branched-chain amino acid aminotransferase [Arabidopsis thaliana], encoded by Atbcat-3 (AT3G49680); located in chloroplast; evidence: PMID 18162591, 12068099. Note: Atbcat-2 (AT1G10070), Atbcat-3 (AT3G49680) and Atbcat-5 (AT5G65780) each encodes a chloroplast branched-chain amino acid aminotransferase. They can complement the yeast leu/iso-leu/val auxotrophy mutant. The location of the enzymes in chloroplast suggested their roles in branched-chain amino acid biosynthesis.
   enzyme: branched-chain amino acid aminotransferase [Arabidopsis thaliana], encoded by Atbcat-1 (AT1G10060); located in mitochondrion; evidence: PMID 15821880, 12068099. Note: Atbcat-1 (AT1G10060) encodes a mitochondrial branched-chain amino acid aminotransferase. It can complement the yeast leu/iso-leu/val auxotrophy mutant. The location of the enzyme in mitochondria suggested its role in branched-chain amino acid degradation. In-vitro assay of purified recombinant Atbcat-1 indicated the enzyme is capable degrade all three branched-chain amino acids. It has highest substrate affinity towards isoleucine, followed by leucine then valine.

Genes (9): AT4G13430, AtIMD3, AtIMD2, AtIMD1, Atbact-5, Atbcat-2, TAA1, Atbcat-3, Atbcat-1

The pathway described above is: L-leucine biosynthesis

Identifier: LEUSYN-PWY
Pathway class: L-leucine Biosynthesis
Part of: superpathway of branched chain amino acid biosynthesis
Linked pathways: 3-methyl-2-oxobutanoate -> L-valine biosynthesis
References: PMID 7767237, 16594052, 12068099, 12432038

Summary:
All three branched-chain amino acids, leucine, isoleucine and valine, are essential amino acids, which human and animals must obtain from their diet. The biosynthesis pathways in plants are largely inferred from microbial pathways. Valine and leucine are both derived from pyruvate. Their biosynthesis shares the same initial steps. On the other hand, isoleucine is derived from threonine. However, the isoleucine biosynthesis pathway is almost parallel to valine biosynthesis, except for its first step which involves a threonine deaminase. These two pathways share four common enzymes, each enzyme has dual substrate specificity. Many steps in the branched-chain amino acid biosynthesis pathways are commercially significant targets for herbicides. They include threonine deaminase, acetolactate synthase, and ketol-acid reductoisomerase. This pathway occurs in plastids.
